Excitatory Amino Acid Agonists
Danio rerio, Comparative Toxicogenomics Database, MeSH D018690

Effects on cell and tissue processes:
- Capsaicin inhibits the reaction [Oleanolic Acid inhibits the reaction [Excitatory Amino Acid Agonists results in increased behavioral response to acetic acid induced pain]], in Lip (PMID 30496739)
- Excitatory Amino Acid Agonists results in increased behavioral response to acetic acid induced pain, in Lip (PMID 30496739)
- Morphine inhibits the reaction [Excitatory Amino Acid Agonists results in increased behavioral response to acetic acid induced pain], in Lip (PMID 30496739)
- Oleanolic Acid inhibits the reaction [Excitatory Amino Acid Agonists results in increased behavioral response to acetic acid induced pain], in Lip (PMID 30496739)
- Ruthenium Red inhibits the reaction [Oleanolic Acid inhibits the reaction [Excitatory Amino Acid Agonists results in increased behavioral response to acetic acid induced pain]], in Lip (PMID 30496739)
- [Acrylamide results in increased neurotransmitter metabolic process] which results in decreased abundance of Excitatory Amino Acid Agonists, in Brain (PMID 29784925)
